Pathway: CDP-diacylglycerol biosynthesis
Organism: Limnanthes alba (White meadowfoam)

Class: Phospholipid metabolism

Sub-pathway: CDP-diacylglycerol from sn-glycerol 3-phosphate
Step 2 of 3: 1-acyl-sn-glycerol-3-phosphate acyltransferase, UniProt Q42868, EC 2.3.1.51
  a 1-acyl-sn-glycero-3-phosphate + an acyl-CoA = a 1,2-diacyl-sn-glycero-3-phosphate + CoA [RHEA:19709]
  Location: Membrane; Multi-pass membrane protein
